Probable alpha-glucosidase YIL172C/YJL221C (IMA3, YIL172C, UniProt P40439); also called Maltase

Organism: Saccharomyces cerevisiae S288C
EC: 3.2.1.10
General function: Carbohydrate transport and metabolism
Specific function: Probable alpha-glucosidase involved in maltose metabolism

Pathways:
Starch and sucrose metabolism (PW002481); Galactose metabolism (ec00052); Starch and sucrose metabolism (ec00500)

Metabolites:
Alpha-D-Glucose; Maltose; water

Gene Ontology:
Function: ion binding; cation binding; catalytic activity; binding
Process: metabolic process; primary metabolic process; carbohydrate metabolic process

References:
PMID 7725802, PMID 8641269, PMID 9169870, PMID 14562106